Regulated entity: Nucleotide_synthesis
Type: phenotype
Organism: Homo sapiens
Identifier: SIGNOR-PH179

Curated causal relations that act on it:
- ADSS1 (Adenylosuccinate synthetase isozyme 1) up-regulates Nucleotide_synthesis (phenotype) (indirect).
  Evidence (PMID 10496970; Homo sapiens): Adenylosuccinate synthetase catalyzes the first committed step in the de novo biosynthesis of AMP, thermodynamically coupling the hydrolysis of GTP to the formation of adenylosuccinate from l-aspartate and IMP.
- ADSS2 (Adenylosuccinate synthetase isozyme 2) up-regulates Nucleotide_synthesis (phenotype) (indirect).
  Evidence (PMID 10496970; Homo sapiens): Adenylosuccinate synthetase catalyzes the first committed step in the de novo biosynthesis of AMP, thermodynamically coupling the hydrolysis of GTP to the formation of adenylosuccinate from l-aspartate and IMP.
- D-ribofuranose 5-phosphate(2-) (small molecule) up-regulates the activity of Nucleotide_synthesis (phenotype) (indirect).
  Evidence (PMID 31108873; Homo sapiens): De novo biosynthesis of both purines and pyrimidines has been observed to be altered in cancer and requires the generation of 5-phosphoribose-1-pyrophosphate (PRPP), the activated form of ribose derived from ribose 5-phosphate, which is produced through the oxidative and nonoxidative arms of the pentose phosphate pathway (PPP) parallel to glycolysis.
- IMP (small molecule) up-regulates Nucleotide_synthesis (phenotype) (indirect).
  Evidence (PMID 19480389; Homo sapiens): IMPDH controls the gateway to guanine nucleotides, making it an "enzyme of consequence" for virtually every organism. IMP is the product of de novo purine nucleotide biosynthesis and the precursor to both adenine and guanine nucleotides
- PRPS1 (Ribose-phosphate pyrophosphokinase 1) up-regulates Nucleotide_synthesis (phenotype) (indirect).
  Evidence (PMID 29074724; Homo sapiens, LK-87 cell): We demonstrate here that glucose deprivation or hypoxia results in the AMPK-mediated phosphorylation of phosphoribosyl pyrophosphate synthetase 1 (PRPS1) S180 and PRPS2 S183, leading to conversion of PRPS hexamers to monomers and thereby inhibiting PRPS1/2 activity, nucleotide synthesis, and nicotinamide adenine dinucleotide (NAD) production.
- PRPS2 (Ribose-phosphate pyrophosphokinase 2) up-regulates Nucleotide_synthesis (phenotype) (indirect).
  Evidence (PMID 29074724; Homo sapiens, LK-87 cell): We demonstrate here that glucose deprivation or hypoxia results in the AMPK-mediated phosphorylation of phosphoribosyl pyrophosphate synthetase 1 (PRPS1) S180 and PRPS2 S183, leading to conversion of PRPS hexamers to monomers and thereby inhibiting PRPS1/2 activity, nucleotide synthesis, and nicotinamide adenine dinucleotide (NAD) production.